Pathway figure: Synopsis of intratumoral cholesterol metabolism
Paper: Cholesterol uptake and regulation in high-grade and lethal prostate cancers. Konrad H Stopsack, et al. Carcinogenesis. 2017 Aug;38(8):806-811. PMC6074871, F1
Possible Homo sapiens genes, matched automatically to the figure's text: SREBF2, LDLR, PCSK9, HMGCR, SQLE, SCARB1, ABCA1, CYP17A1, SOAT1

Caption: A synopsis of intratumoral cholesterol metabolism. Cholesterol regulators assessed in this study are noted in bold; broken arrows indicate regulation and continuous arrows indicate metabolic steps. Transcellular cholesterol uptake is mediated mainly by endocytosis of cholesterol-laden low-density lipoproteins (LDL) via the LDL receptor (LDLR) and partly by endocytosis of cholesterol esters from high-density lipoproteins (HDL) via the HDL receptor (SCARB1) (,). LDLR levels are under tight control of PCSK9 () and IDOL (). The transporter ABCA1 mediates transcellular cholesterol efflux (). Intracellularly, cholesterol can be produced de novo via the mevalonate pathway with its rate-controlling enzyme 3-hydroxy-3-methyl-glutaryl-coenzyme A reductase (HMGCR), the target of statin drugs (). The product of the mevalonate pathway, squalene, is then cyclicized and elaborated into cholesterol; this pathway is regulated by the activity of squalene monooxygenase (SQLE) (). Excess intracellular cholesterol can be esterified for storage in lipid droplets by sterol O-acyltransferase 1 (gene name, SOAT1) (). Although SOAT1 is often referred to as ‘ACAT1’ (acyl-coenzyme A: cholesterol acyltransferase 1) (,), it should not be confused with the enzyme acetyl-CoA acetyltransferase encoded by ACAT1. Sterol regulatory element binding transcription factor 2 (SREBF2) is the main transcription factor that regulates cholesterol homeostasis (,).
